isoprothiolane
Mus musculus, Comparative Toxicogenomics Database, MeSH C023889

Interactions in context:
- isoprothiolane binds to and results in increased activity of NR1I2 protein (PMID 21115097)
